Relations of Homo sapiens MINDY3 in Comparative Toxicogenomics Database, through Pathway Commons
This database curates links between chemicals and genes. Its gene-to-gene pairs are inferred by rule, often only because both genes are linked to the same chemical, so the cited papers may not show a direct effect.

MINDY3 has its expression controlled by INS [PMID 28628672]; NOG [PMID 27188386].
MINDY3 is affected by 3-isobutyl-1-methyl-7H-xanthine [PMID 28628672]; 4,4'-sulfonyldiphenol [PMID 28628672]; Lactic Acid [PMID 30851411]; aflatoxin B1 [PMID 27153756, 28458013, 30157460]; all-trans-retinoic acid [PMID 33167477]; arsenite(3-) [PMID 23974009]; atrazine [PMID 22378314]; benzo[a]pyrene [PMID 27901495]; bisphenol A [PMID 31601247]; cadmium atom [PMID 35301059]; cisplatin [PMID 27392435]; cyclosporin A [PMID 20106945, 25562108]; dexamethasone [PMID 28628672]; dorsomorphin [PMID 27188386]; ethyl methanesulfonate [PMID 23649840]; formaldehyde [PMID 23649840]; indometacin [PMID 28628672]; ivermectin [PMID 32959892]; lead(0) [PMID 31636367]; methyl methanesulfonate [PMID 23649840]; sodium arsenite [PMID 29319823]; sunitinib [PMID 31533062]; temozolomide [PMID 31758290]; testosterone [PMID 33359661]; troglitazone [PMID 19140230].
MINDY3 is affected by valproic acid [PMID 23179753, 25979313, 26272509, 27188386, 28001369, 29154799].